Reaction class: C2a-C2b:*-X:C2a-C2a
KEGG reaction class RC01396 (atom-type changes at the reaction centre, the different atoms and the matched atoms)

Substrate-product pairs
  Ethylene / Vinyl chloride

Reactions
  Vinyl chloride + 2 H+ <=> Ethylene + Hydrochloric acid (R05498)

Pathways
  Chloroalkane and chloroalkene degradation (rn00625)
  Metabolic pathways (rn01100)
  Microbial metabolism in diverse environments (rn01120)
